Organism: Homo sapiens

Steps (the source gives no order; links and order are inferred where one step's product is used by another):

(1) Complex assembly
Equation: Ligand [extracellular region] + GPCR/g-alpha-s/g-beta/g-gamma/GDP -> G-protein receptor/G-gamma/G-beta/Ligand + G-alpha-s/GTP
Where:
  Ligand = any of MIP-1beta (CCL4), NT (neurotransmitter), ET-1 (EDN1), gp120 (155971), CPI-17 activating receptor ligand, Epinephrine, Angiotensin II (AGT), fMLP, thrombofort (F2), SDF-1 (CXCL12), EOTAXIN (CCL11), Forskolin, befar (tn), Beta-adrenergic agonists
  GPCR/g-alpha-s/g-beta/g-gamma/GDP = complex of G-gamma (GNGT1), G-alpha-S (GNAS), G-protein Receptor, G-beta (GNB1), guanosine diphosphate
  G-protein Receptor = any of 5HT2c (HTR2C), Angiotensin R (AGTR2), ADRA1B, CCR5, AchR-M1 (CHRM1), EP1R (PTGER1), P2Y2 (P2RY2), CCR3, Endothelin receptor, CXCR4, FPR1, B2AR (ADRB2)
  Endothelin receptor = any of Endothelin receptor type B (EDNRB), Endothelin receptor type A (EDNRA)
  G-protein receptor/G-gamma/G-beta/Ligand = complex of Ligand, G-gamma (GNGT1), G-protein Receptor, G-beta (GNB1)
  G-alpha-s/GTP = complex of G-alpha-S (GNAS), gtp
Leads to: step 2, step 5

(2)
Equation: 3',5'-cyclic amp synthetase (ADCY1) -> 3',5'-cyclic amp synthetase (ADCY1) {active}
Compartment: plasma membrane
Catalysed by: G-alpha-s/GTP
Leads to: step 3

(3)
Equation: atp -> cyclic amp
Catalysed by: 3',5'-cyclic amp synthetase (ADCY1) {active} [plasma membrane]
Leads to: step 4

(4)
Equation: PKA -> PKA {active}
Catalysed by: cyclic amp
Where:
  PKA = complex of PKA regulatory type II alpha (PRKAR2A), PKA regulatory type II beta (PRKAR2B), PKA catalytic gamma (PRKACG), PKA regulatory type I alpha (PRKAR1A), PKA catalytic beta (PRKACB), PKA regulatory type I beta (PRKAR1B)
  PKA {active} = complex of PKA regulatory type II alpha (PRKAR2A), PKA regulatory type II beta (PRKAR2B), PKA catalytic gamma (PRKACG), PKA regulatory type I alpha (PRKAR1A), PKA catalytic beta (PRKACB), PKA regulatory type I beta (PRKAR1B)

(5)
Equation: G-alpha-s/GTP -> G-alpha-s/GDP
Where:
  G-alpha-s/GDP = complex of guanosine diphosphate, G-alpha-S (GNAS)

Members (30): 155971, ADCY1, ADRA1B, ADRB2, AGT, AGTR2, CCL11, CCL4, CCR3, CCR5, CHRM1, CXCL12, CXCR4, EDN1, EDNRA, EDNRB, F2, FPR1, GNAS, GNB1, GNGT1, HTR2C, P2RY2, PRKACB, PRKACG, PRKAR1A, PRKAR1B, PRKAR2A, PRKAR2B, PTGER1

These steps make up the pathway: activation of camp-dependent protein kinase pka
BioCarta (as imported by the Pathway Interaction Database) gspathway